Electron transfer in Mus musculus (Mouse)

Class: Energy metabolism

Member: N-fatty-acyl-amino acid synthase/hydrolase PM20D1, gene Pm20d1, UniProt Q8C165, EC 3.5.1.114, 3.5.1.14
  an N-acyl-L-amino acid + H2O <=> an L-alpha-amino acid + a carboxylate [RHEA:15565] PMID:27374330, PMID:29967167, PMID:32271712, PMID:32402239
  an N-acyl-aromatic L-alpha-amino acid + H2O <=> an aromatic L-alpha-amino acid + a carboxylate [RHEA:54184] PMID:27374330, PMID:29533650, PMID:29967167, PMID:32271712, PMID:32402239
  N-(5Z,8Z,11Z,14Z)-eicosatetraenoyl-glycine + H2O <=> (5Z,8Z,11Z,14Z)-eicosatetraenoate + glycine [RHEA:64108] PMID:29967167, PMID:32271712, PMID:32402239
  N-hexadecanoyl-L-phenylalanine + H2O => hexadecanoate + L-phenylalanine [RHEA:64124] PMID:32271712
  N-octadecanoyl-L-phenylalanine + H2O => octadecanoate + L-phenylalanine [RHEA:64128] PMID:32271712
  N-(4Z,7Z,10Z,13Z,16Z,19Z-docosahexaenoyl)-L-phenylalanine + H2O => (4Z,7Z,10Z,13Z,16Z,19Z)-docosahexaenoate + L-phenylalanine [RHEA:64132] PMID:32271712
  N-(9Z-octadecenoyl)-L-asparagine + H2O => L-asparagine + (9Z)-octadecenoate [RHEA:64136] PMID:32271712
  N-(9Z-octadecenoyl)glycine + H2O => (9Z)-octadecenoate + glycine [RHEA:51316] PMID:27374330, PMID:32271712
  N-(9Z-octadecenoyl)-L-lysine + H2O => L-lysine + (9Z)-octadecenoate [RHEA:64192] PMID:32271712
  N-(9Z-octadecenoyl)-L-methionine + H2O => (9Z)-octadecenoate + L-methionine [RHEA:64144] PMID:32271712
  N-(9Z-octadecenoyl)-L-serine + H2O => L-serine + (9Z)-octadecenoate [RHEA:51352] PMID:27374330, PMID:32271712
  N-(9Z-octadecenoyl)-L-tryptophan + H2O => L-tryptophan + (9Z)-octadecenoate [RHEA:64176] PMID:32271712
  N-(9Z-octadecenoyl)-L-tyrosine + H2O => L-tyrosine + (9Z)-octadecenoate [RHEA:64184] PMID:32271712
  N-(9Z-octadecenoyl)-L-glutamine + H2O => L-glutamine + (9Z)-octadecenoate [RHEA:51356] PMID:27374330, PMID:32271712
  N-(5Z,8Z,11Z,14Z-eicosatetraenoyl)-L-serine + H2O <=> (5Z,8Z,11Z,14Z)-eicosatetraenoate + L-serine [RHEA:64116] PMID:32271712
  (5Z,8Z,11Z,14Z)-eicosatetraenoate + L-phenylalanine <=> N-(5Z,8Z,11Z,14Z-eicosatetraenoyl)-L-phenylalanine + H2O [RHEA:51312] PMID:32271712
  N-(9Z-octadecenoyl)-L-leucine + H2O <=> L-leucine + (9Z)-octadecenoate [RHEA:51360] PMID:27374330
  L-phenylalanine + (9Z)-octadecenoate <=> N-(9Z-octadecenoyl)-L-phenylalanine + H2O [RHEA:51300] PMID:27374330, PMID:29533650, PMID:29967167, PMID:32402239
  Cofactors: Zn(2+)
  Regulation: Lipoproteins are powerful coactivators of PM20D1 activity in vitro and NAA biosynthesis in vivo.
  Location: Secreted
  Function: Secreted enzyme that regulates the endogenous N-fatty acyl amino acid (NAAs) tissue and circulating levels by functioning as a bidirectional NAA synthase/hydrolase. It condenses free fatty acids and free amino acids to generate NAAs and bidirectionally catalyzes the reverse hydrolysis reaction (Probable) (PubMed:27374330, PubMed:29533650, PubMed:29967167, PubMed:32271712, PubMed:32402239). Some of these NAAs stimulate oxidative metabolism via mitochondrial uncoupling, increasing energy expenditure in a UPC1-independent manner. Thereby, this secreted protein may indirectly regulate whole body energy expenditure (PubMed:27374330, PubMed:29967167, PubMed:32271712). PM20D1 circulates in tight association with both low- and high-density (LDL and HDL,respectively) lipoprotein particles (PubMed:32402239).
  Evidence for the pathway: experimental (PMID:27374330, PMID:29967167, PMID:32271712)
